Spp1: innate immunity interactions
Curated in InnateDB. Organism: Mus musculus.

Nfatc3 physically associates with Spp1 promoter (physical association; Spp1 DNA). chromatin immunoprecipitation assay, vascular associated smooth muscle cell, aorta, PMID 19955386
Runx2 physically associates with Spp1 gene (physical association; Spp1 DNA). chromatin immunoprecipitation assay, osteoblast, PMID 24764292
VDR homodimers physically associate with Spp1 response element (physical association; Spp1 DNA). x-ray crystallography, PMID 11980721
VDR physically associates with Spp1 promoter (physical association; Spp1 DNA). chromatin immunoprecipitation assay, osteoblast, osteoblast, PMID 12796488